tomatid-3-one (cpd47014) in ModelSEED biochemistry

formula C27H44NO2, charge 1, mass 413.642; SMILES C[C@H]1CC[C@]2([NH2+]C1)O[C@H]1C[C@H]3[C@@H]4CC[C@H]5CC(=O)CC[C@]5(C)[C@H]4CC[C@]3(C)[C@H]1[C@@H]2C; InChIKey VCYNHQOAZQMPOJ-TZNORDHQSA-O

MetaCyc CPD-22265

Formed in:
- NADP + Tomatidine <=> NADPH + H+ + tomatid-3-one (rxn59889)
Consumed in:
- NADP + tomatid-3-one <=> NADPH + H+ + tomatid-4-en-3-one (rxn60292)